Organism: Homo sapiens

Regulation collected from pathway and interaction resources:
CEBPB (CCAAT/enhancer-binding protein beta) induces transcription of [this gene product] [TransmiR; PMID 26272182]
POU2F1 (POU domain, class 2, transcription factor 1) induces transcription of [this gene product] [TransmiR; PMID 26272182]

Target: hsa-miR-542-5p
Identifier: MIMAT0003340